Candidate Homo sapiens genes, from OCR of the figure and alias matching: FABP4, FAS, CD36, SPHK1, DNMT1, TET2, MCL1, G6PD, BAX, LDHA, CS, ASS1

Caption: Schematic representation of the deregulated metabolic pathways in AML. Metabolic pathways are indicated in red and the cellular processes regulated by metabolic pathways are denoted in blue. α-KG, α-ketoglutarate; ASS1, argininosuccinate synthetase-1; Arg, arginine; CAT-1, cationic amino acid transporter-1; CS, citrate synthase; CT2, carnitine transporter 2; CTP1, carnitine palmitoyl transferase 1A; DNMT1, DNA methyltransferase 1; FABP4, fatty acid binding protein-4; FAs, fatty acids; FLT3-ITD, FLT3 receptor with internal tandem duplication mutation; FRU, fructose; GAC, glutaminase C; G6PD, glucose-6-phosphate dehydrogenase; Gln, glutamine; GLU, glucose; GLUT1, glucose transporter 1; GLUT5, glucose transporter 5; HK, hexokinase; IDH, isocitrate dehydrogenase; LDHA, lactate dehydrogenase A; Leu, leucine; PDH, pyruvate dehydrogenase; PFK, phosphofructokinase; PK, pyruvate kinase; PPP, pentose phosphate pathway; Ru-5P, Ribulose-5-Phosphate; TET, ten–eleven translocation 2; 2- HG, 2-hydroxyglutarate.
Paper: Rationale for Targeting Deregulated Metabolic Pathways as a Therapeutic Strategy in Acute Myeloid Leukemia. Nicolas Chapuis, et al. Front Oncol. 2019;9:405. PMC6540604, F1
Pathway figure: The deregulated metabolic pathways in AML
